Pathway figure: Simplified pathway of lactic acid fermentation
Paper: Urinary metabolites predict mortality or need for renal replacement therapy after combat injury. Sarah Gisewhite, et al. Crit Care. 2021;25:119. PMC7988986, F6
Candidate Homo sapiens genes, from OCR of the figure and alias matching: WDTC1

Caption: Simplified pathway of lactic acid fermentation. This anaerobic metabolism occurs when there is not enough oxygen to run the TCA cycle and oxidative phosphorylation. Glycolysis converts glucose to pyruvate, producing ATP and NADH. Pyruvate makes lactate instead of going into the TCA cycle. This reaction produces NAD+ from NADH. Adapted from Reference []
